Slc25a1 (MGI:MGI:1345283)
GO-CAM causal activity model. Organism: Mus musculus.

Other statements:
- Slc25a1 (located in mitochondrial inner membrane) [high throughput direct assay: PMID 12865426]
- Slc25a1 (located in mitochondrion (part of brain)) [high throughput direct assay: PMID 14651853]
- Slc25a1 (located in mitochondrion (part of heart)) [high throughput direct assay: PMID 14651853]
- Slc25a1 (located in mitochondrion (part of liver)) [high throughput direct assay: PMID 14651853]
- Slc25a1 (located in mitochondrion (part of metanephros)) [high throughput direct assay: PMID 14651853]
- Slc25a1 (located in mitochondrion) [direct assay: PMID 18775783]